An enzyme class
Reactions measured:
- L-Alanine + 6-Carboxyhexanoyl-CoA <-> Coenzyme A + CO2 + 8-Amino-7-oxononanoate
- D-Alanine + 6-Carboxyhexanoyl-CoA <-> Coenzyme A + CO2 + D-8-Amino-7-oxononanoate

EC 2.3.1.47, 8-amino-7-oxononanoate synthase (SABIO-RK enzyme)
Other names: 6-carboxyhexanoyl-CoA:L-alanine C-carboxyhexanoyltransferase (decarboxylating); 7-keto-8-aminopelargonic acid synthetase; 7-keto-8-aminopelargonic synthetase; 8-amino-7-oxopelargonate synthase
Class: Transferases > Acyltransferases > Acyltransferases